Pathway figure: Pyroptosis in inflammation-related respiratory disease
Paper: Pyroptosis in inflammation-related respiratory disease. Yuanyu Feng, et al. J Physiol Biochem. 2022;78(4):721-737. PMC9684248, F5
Possible Homo sapiens genes, matched automatically to the figure's text: TLR4, NLRP3, AIM2, CTD, GSDME, GSDMD
Possible Mus musculus genes, matched automatically to the figure's text: Tlr4, Nlrp3, Aim2, Gsdme, Gsdmd

Caption: Pyroptosis in lung cancer. Increased GSDMD contributes to the proliferation of NSCLC cells. However, many potent anti-tumor drugs, such as polyphyllin VI and cucurbitacin B, induce NLRP3/caspase-1/GSDMD signaling pathway-mediated pyroptosis. Meanwhile, p53 induces pyroptosis to attenuate the proliferation of NSCLC cells by activating the NLRP3/ASC/caspase-1 signaling pathway. Additionally, chemotherapeutic drugs such as cisplatin and paclitaxel trigger caspase-3/GSDME-dependent pyroptosis to eliminate NSCLC cells and lead to the switch from apoptosis to pyroptosis in lung cancer cells. Notably, caspase-3/GSDME-dependent pyroptosis, which is mediated by cisplatin in normal tissues, contributes to the cisplatin-based side effects. Note: GSDMD, gasdermin D; NSCLC, non-small cell lung cancer; ASC, apoptosis-associated speck-like protein containing a caspase-activation and recruitment domain; GSDME, gasdermin E
